Target: CENPP
Organism: Homo sapiens
Identifier: Q6IPU0
Protein name: Centromere protein P

Regulation collected from pathway and interaction resources:
- AR (Androgen receptor) regulates transcription of CENPP [HTRIdb; PMID 20610535]
- FOXP3 (Forkhead box protein P3) regulates transcription of CENPP [HTRIdb; PMID 20554955]
- Binding partners, no direction known: CENPO [HINT, HuRI, IntAct; PMID 26496610, 33961781, 35420891, 35525244, 36085283, 25416956, 32296183]; RPIA [HuRI, IntAct; PMID 25416956, 32296183]; USHBP1 [HuRI, IntAct; PMID 25416956, 32296183]

Intercellular roles and location: intracellular